Ras/Raf/MEK/ERK and PI3K/PTEN/Akt/mTOR Inhibitors: Rationale and Importance to Inhibiting These Pathways in Human Health
Ras/Raf/MEK/ERK and PI3K/PTEN/Akt/mTOR Inhibitors: Rationale and Importance to Inhibiting These Pathways in Human Health. William H. Chappell, et al. Oncotarget. 2011 Mar;2(3):135-164. PMC3260807, Figure 1

Sometimes dysregulated expression of growth factor receptors occurs by increased expression, genetic translocations or genomic amplifications which can lead to activation of the Ras/Raf/MEK/ERK and Ras/PI3K/PTEN/Akt/mTOR pathways. Alternatively chromosomal translocations can occur in non-receptor kinases and other genes which result in activation of these pathways. Genes in the Ras/Raf/MEK/ERK and Ras/PI3K/PTEN/Akt/mTOR pathways that have activating mutations detected in human cancer and proliferative diseases are indicated in blue ovals. Genes overexpressed in certain cancers are indicated in purple ovals. Tumor suppressor genes mutated in human cancer are indicated in red rectangles. Other key genes are indicated in green ovals. Genes inactivated by the Ras/PI3K/PTEN/Akt/mTOR pathway are indicated in orange ovals. Green arrows indicate activating events in pathways. Blocked red arrows indicating inactivating events in pathway.

Candidate Homo sapiens genes, from OCR of the figure and alias matching: PTEN, TSC2, TSC1, RHEB, MTOR, RPS6, EIF4E
